THBS4 (Homo sapiens): relations recorded in Comparative Toxicogenomics Database
Gene-to-gene relations here were derived automatically, often by joining two papers through a shared chemical. They need not mean that one gene acts on the other.

THBS4 has its expression controlled by NOG [PMID 27188386].
THBS4 is affected by 2,2',4,4'-Tetrabromodiphenyl ether [PMID 31675489]; 2,4,6-tribromophenol [PMID 31675489]; 2,4-dibromophenyl 2,4,6-tribromophenyl ether [PMID 31675489]; 3,3',5,5'-tetrabromobisphenol A [PMID 31675489]; 4,4'-sulfonyldiphenol [PMID 30616060]; 5-aza-2'-deoxycytidine [PMID 23300844]; Aflatoxin B2 alpha [PMID 30157460]; S-(1,2-dichlorovinyl)-L-cysteine [PMID 35811015]; acrylamide [PMID 32763439]; aflatoxin B1 [PMID 21641981]; all-trans-retinoic acid [PMID 21934132]; atrazine [PMID 22378314]; benzo[a]pyrene [PMID 27901495]; bis(2-ethylhexyl) phthalate [PMID 31163220]; bisphenol A [PMID 31601247, 31675489]; butanal [PMID 26079696]; cadmium dichloride [PMID 26472689]; carbamazepine [PMID 25979313]; cisplatin [PMID 23300844]; copper(II) sulfate [PMID 19549813]; decabromodiphenyl ether [PMID 31675489]; dorsomorphin [PMID 27188386]; doxorubicin [PMID 28940058, 30031762, 36227756]; etoposide [PMID 29397400]; isotretinoin [PMID 20436886].
THBS4 is affected by niclosamide [PMID 36318118]; phenylmercury acetate [PMID 26272509, 27188386]; rotenone [PMID 29955902]; sodium arsenite [PMID 28589171, 34032870]; testosterone enanthate [PMID 17440010]; trichostatin A [PMID 15901671, 24935251]; triclosan [PMID 30510588]; valproic acid [PMID 25979313].